EC 3.4.24.65: macrophage elastase (BRENDA) (part 1 of 3)
Reaction: Hydrolysis of soluble and insoluble elastin. Specific cleavages are also produced at -Ala14-/-Leu- and -Tyr16-/-Leu- in the B chain of insulin
Class: Hydrolases > Acting on peptide bonds (peptidases) > Metalloendopeptidases
Synonyms: More, Metalloelastase, Human macrophage metalloelastase, ME, HME, Macrophage elastase, Matrix metalloproteinase-12, MME, MMP-12, rHME, macrophage metalloelastase, human macrophage elastase, hMMP-12, matrix metalloproteinase 12, human metalloelastase, mouse macrophage metalloelastase, MMP12, macrophage matrix metalloproteinase, macrophage-specific metalloelastase

Banda, M.J.; Werb, Z. Mouse macrophage elastase. Purification and characterization as a metalloproteinase (1981), Biochem. J., 193, 589-605.
Organisms: Mus musculus
Substrates and products: Elastin + H2O -> ? (preferentially cleaves on amino-side of Leus, not Val; product: products of elastin hydrolysis are predominantly high MW peptides, MW 90000-100000); acetyl-Ala-Ala-Ala 4-nitroanilide or benzyloxycarbonyl-Ala 2-naphthyl esters
Metals and ions: Ca2+ (requirement)
Inhibitors (-): alpha2-Macroglobulin (SDS abolishes inhibition); dithiothreitol; EDTA (Zn2+ at a 1:10 ratio of Zn2+/EDTA protects and reverses, not Ca2+, no reversal by Co2+ or Mg2+); EGTA (less effective than EDTA, Ca2+ at a 3:1 ratio of Ca2+/EDTA protects and reverses partially, Zn2+ at a 1:10 ratio of Zn2+/EGTA protects and reverses); diisopropylphosphorofluoridate, PCMB, NEM, mersalyl, soybean trypsin inhibitor, acetyltetraalanylchloromethane, phosphoramidon, glycoprotein tissue inhibitor, alpha1-proteinase inhibitor; no inhibition by PMSF (form B); organic solvents (enzyme form B, above 0.5% v/v); Rabbit antiserum against purified elastase form B; Zn2+ (at a 3fold molar excess of Zn2+ over chelating agent)
Localisation: extracellular
Source tissue: macrophage (tissue culture medium of colchicin-treated inflammatory peritoneal macrophages)
Subunits: monomer (1 * 22000, mouse, form B and C, SDS-PAGE)
Molecular weight: 22000 Da (mouse, form B and C, gel filtration, sucrose density gradient centrifugation); 57000 Da (mouse, form A, sucrose density gradient centrifugation, gel filtration)
pH optimum: 8 (enzyme form B)
Temperature optimum: 37 °C (assay at)
Stability: Buffers with high concentration of Ca2+ stabilize during purification; Dialysis against 25 mM Tris-HCl, pH 7.6 inactivates, Ca2+ restores activity; Purified enzyme, not partially purified preparation, unstable in either glycerol or sucrose velocity gradients; Stable to freeze-thawing
Storage: -80°C, in 50 mM Tris-HCl, pH 7.6, 150 mM NaCl, 50 mM CaCl2, at least 3 months
Purification: 3 chromatographically distinct forms A, B and C, predominant form is B

Kettner, C.; Shaw, E. The specificity of macrophage elastase on the insulin B-chain (1981), Biochem. J., 195, 369-372.
Organisms: Mus musculus
Substrates and products: Insulin B-chain + H2O -> ? (hydrolyzes Ala-Leu and Tyr-Leu, not His10-Leu11, on amino side of Leu-residue, not Val-residue); no substrates are Glu-Ala-Leu-Tyr-Leu-Val (i.e. residues 13-18 of insulin B-chain)
Inhibitors (-): EDTA
Localisation: extracellular
Source tissue: macrophage (serum-free culture medium conditioned by thioglycollate-elicited peritoneal exudative macrophages)
Temperature optimum: 37 °C (assay at)

Shapiro, S.D.; Griffin, G.L.; Gilbert, D.J.; Jenkins, N.A.; Copeland, N.G.; Welgus, H.G.; Senior, R.M.; Ley, T.J. Molecular cloning, chromosomal localization, and bacterial expression of a murine macrophage metalloelastase (1992), J. Biol. Chem., 267, 4664-4671.
Organisms: Mus musculus
Substrates and products: Elastin + H2O -> ? (bovine ligament elastin)
Metals and ions: Zn2+ (requirement)
Inhibitors (-): compound E-64, i.e. trans-epoxysuccinyl-L-leucyl-amido-(4-guanidino)butane; no inhibition by PMSF (form B); tissue inhibitor of metalloproteinase (i.e. TIMP-1, recombinant enzyme)
Localisation: extracellular
Source tissue: P-388D1 cell (macrophage-like)
Molecular weight: the open-reading frames predict proenzymes of MW 53000
Cloning: expressed in Escherichia coli

Shapiro, S.D.; Kobayashi, D.K.; Ley, T.J. Cloning and characterization of a unique elastolytic metalloproteinase produced by human alveolar macrophages (1993), J. Biol. Chem., 268, 23824-23829.
Organisms: Homo sapiens
Substrates and products: Elastin + H2O -> ?
Metals and ions: Zn2+ (metalloendopeptidase, contains zinc-binding motif, the catalytic domain that coordiantes the active-site zinc)
Inhibitors (-): alpha2-Macroglobulin (SDS abolishes inhibition); tissue inhibitor of metalloproteinase (i.e. TIMP-1, recombinant enzyme)
Localisation: cytosol (recombinant enzyme from Escherichia coli); extracellular (native enzyme)
Source tissue: macrophage (alveolar macrophages)
Post-translational modification: no glycoprotein
Subunits: x * 22000, human, SDS-PAGE
Molecular weight: the open-reading frames predict proenzymes of MW 54000; 22000 Da (x * 22000, human, SDS-PAGE)
Temperature optimum: 37 °C (assay at)
Stability: Purification in the presence of EDTA prevents activation of proenzyme
Cloning: expressed in Escherichia coli
Purification: partial, recombinant or native enzyme
Names used: Human macrophage metalloelastase (HME)

Gronski, T.J., Jr.; Martin, R.L.; Kobayashi, D.K.; Walsh, B.C.; Holman, M.C.; Huber, M.; Van Wart, H.E.; Shapiro, S.D. Hydrolysis of a broad spectrum of extracellular matrix proteins by human macrophage elastase (1997), J. Biol. Chem., 272, 12189-12194.
Organisms: Homo sapiens
Protein: human
Natural substrates and products: extracellular matrix protein + H2O -> ? (may be required for macrophages to penetrate basement membranes and remodel injured tissue during inflammation)
Substrates and products: 2,4-dinitrophenyl-Arg-Pro-Leu-Ala-Ala-Trp-Arg-Ser-NH2 + H2O -> ?; 2,4-dinitrophenyl-Arg-Pro-Leu-Ala-Arg-Trp-Arg-Ser-NH2 + H2O -> ?; 2,4-dinitrophenyl-Arg-Pro-Leu-Ala-Glu-Trp-Arg-Ser-NH2 + H2O -> ?; 2,4-dinitrophenyl-Arg-Pro-Leu-Ala-Leu-Trp-Arg-Ser-NH2 + H2O -> ?; 2,4-dinitrophenyl-Arg-Pro-Leu-Ala-Lys-Trp-Arg-Ser-NH2 + H2O -> ?; 2,4-dinitrophenyl-Arg-Pro-Leu-Ala-Phe-Trp-Arg-Ser-NH2 + H2O -> ?; 2,4-dinitrophenyl-Arg-Pro-Leu-Ala-Ser-Trp-Arg-Ser-NH2 + H2O -> ?; 2,4-dinitrophenyl-Arg-Pro-Leu-Ala-Trp-Trp-Arg-Ser-NH2 + H2O -> ?; 2,4-dinitrophenyl-Arg-Pro-Leu-Ala-Tyr-Trp-Arg-Ser-NH2 + H2O -> ?; alpha-1-antitrypsin + H2O -> ? (recombinant enzyme rHME); chondroitan sulfate + H2O -> ? (recombinant enzyme rHME); Elastin + H2O -> ?; enactin + H2O -> ? (recombinant enzyme rHME); Fibronectin + H2O -> ? (recombinant enzyme rHME); heparan sulfate + H2O -> ? (recombinant enzyme rHME); Laminin + H2O -> ? (recombinant enzyme rHME); Type IV collagen + H2O -> ? (recombinant enzyme rHME)
Specific activity: specific activity 265 cpm/microgram
Cloning: cloned and expressed in Escherichia coli BL21(DE3)
Application: medicine (abnormal expression of HME may contribute to destructive processes such as pulmonary empysema and vascular aneurysm formation)
Names used: HME; ME; MMP-12; rHME

Edelstein, C.; Shapiro, S.D.; Klezovitch, O.; Scanu, A.M. Macrophage metalloelastase, MMP-12, cleaves human apolipoprotein(a) in the linker region between kringles IV-4 and IV-5. Potential relevance to lipoprotein(a) biology (1999), J. Biol. Chem., 274, 10019-10023.
Organisms: Mus musculus
Protein: mouse
Substrates and products: human apolipoprotein (alpha) + H2O -> ? (cleaves in the linker region between kringles IV-4 and IV-5)
Cloning: expressed in Escherichia coli
Purification: recombinant MMP-12
Names used: macrophage metalloelastase; MMP-12

Lang, R.; Kocourek, A.; Braun, M.; Tschesche, H.; Huber, R.; Bode, W.; Maskos, K. Substrate specificity determinants of human macrophage elastase (MMP-12) based on the 1.1 A crystal structure (2001), J. Mol. Biol., 312, 731-742.
Organisms: Homo sapiens
Protein: MMP13 (P45452) (human)
Natural substrates and products: able to degrade all components of extracellular matrix
Inhibitors (-): batimastat (BB-94)
Crystal structure: sitting drop vapor diffusion technique, crystallized in complex with inhibitor batimastat, BB-94, monoclinic space group C2, crystal cell constants a : 51.91 A, b : 60.26 A, c : 54.61 A
Cloning: MMP-12 catalytic domain, cd(EA)MMP-12 overexpressed in Escherichia coli strain BL21 (DE3)
Names used: Metalloelastase; MMP-12

Nar, H.; Werle, K.; Bauer, M.M.; Dollinger, H.; Jung, B. Crystal structure of human macrophage elastase (MMP-12) in complex with a hydroxamic acid inhibitor (2001), J. Mol. Biol., 312, 743-751.
Organisms: Homo sapiens
Protein: human
Natural substrates and products: important role in inflammatory processes contributing to tissue remodelling
Substrates and products: Elastin + H2O -> ?
Metals and ions: Zn2+ (catalytic zinc ion)
Inhibitors (-): CGS27023A
Molecular weight: 45000 Da (MMp-12 active enzyme); 54000 Da (MMp-12 proenzyme)
Crystal structure: hexagonal shaped crystals, crystal structure in complex with hydroxamic acid inhibitor, orthorhombic space group I222, unit cells dimensions a : 67.4 A, b : 87.2, c : 169.2
Cloning: molecular cloning of the proteinase domain of MMP12
Names used: human macrophage elastase; MMP-12

Rao, V.H.; Meehan, D.T.; Delimont, D.; Nakajima, M.; Wada, T.; Gratton, M.A.; Cosgrove, D. Role for macrophage metalloelastase in glomerular basement membrane damage associated with alport syndrome (2006), Am. J. Pathol., 169, 32-46.
Organisms: Mus musculus
Localisation: membrane (glomerular basement membrane. Irregular glomerular basement membrane that characterizes Alport syndrome may be mediated, in part, by focal degradation of glomerular basement membrane due to MMP dysregulation, in particular, MMP-12)
Source tissue: glomerulus (irregular glomerular basement membrane that characterizes Alport syndrome may be mediated, in part, by focal degradation of glomerular basement membrane due to MMP dysregulation, in particular, MMP-12)
Names used: MMP-12

Liu, M.; Sun, H.; Wang, X.; Koike, T.; Mishima, H.; Ikeda, K.; Watanabe, T.; Ochiai, N.; Fan, J. Association of increased expression of macrophage elastase (matrix metalloproteinase 12) with rheumatoid arthritis (2004), Arthritis Rheum., 50, 3112-3117.
Organisms: Homo sapiens
Inhibitors (-): inhibition of MMP-12 may be a potential modality for the treatment of rheumatoid arthritis
Source tissue: synovial tissue (mainly expressed by inflammatory macrophages in the rhematoid arthritis synovial membrane. Rheumatoid synovial tissue contains higher levels of MMP-12 messenger RNA than does osteoarthritis synovial tissue. Macrophage-derived MMP-12 may play an important role in the destructive process in rheumatoid arthritis)
Application: medicine (inhibition of MMP-12 may be a potential modality for the treatment of rheumatoid arthritis)
Names used: matrix metalloproteinase 12

Houghton, A.M.; Grisolano, J.L.; Baumann, M.L.; Kobayashi, D.K.; Hautamaki, R.D.; Nehring, L.C.; Cornelius, L.A.; Shapiro, S.D. Macrophage elastase (matrix metalloproteinase-12) suppresses growth of lung metastases (2006), Cancer Res., 66, 6149-6155.
Organisms: Mus musculus
Source tissue: lung (MMP-12 suppresses the growth of lung metastases. Mice deficient in macrophage elastase develop significantly more gross Lewis lung carcinoma pulmonary metastases than wild-type counterparts)
Names used: Matrix metalloproteinase-12; MMP-12

Liang, J.; Liu, E.; Yu, Y.; Kitajima, S.; Koike, T.; Jin, Y.; Morimoto, M.; Hatakeyama, K.; Asada, Y.; Watanabe, T.; Sasaguri, Y.; Watanabe, S.; Fan, J. Macrophage metalloelastase accelerates the progression of atherosclerosis in transgenic rabbits (2006), Circulation, 113, 1993-2001.
Organisms: Homo sapiens
Protein: MMP-12 expressed in Oryctolagus cuniculus
Natural substrates and products: macrophage-derived overexpression of MMP-12 causes accelerated atherosclerosis. Overexpression of human MMP-12 in macrophages of rabbits results in enhanced atherosclerosis
Names used: MMP-12

Molet, S.; Belleguic, C.; Lena, H.; Germain, N.; Bertrand, C.P.; Shapiro, S.D.; Planquois, J.M.; Delaval, P.; Lagente, V. Increase in macrophage elastase (MMP-12) in lungs from patients with chronic obstructive pulmonary disease (2005), Inflamm. Res., 54, 31-36.
Organisms: Homo sapiens
Source tissue: BAL cell; lung (patients with chronic obstructive pulmonary disease produce greater quantities of MMP-12 than controls, which may be a critical step in the pathogenesis of chronic obstructive pulmonary disease and emphysema)
Names used: MMP-12

Bracke, K.; Cataldo, D.; Maes, T.; Gueders, M.; Noel, A.; Foidart, J.M.; Brusselle, G.; Pauwels, R.A. Matrix metalloproteinase-12 and cathepsin D expression in pulmonary macrophages and dendritic cells of cigarette smoke-exposed mice (2005), Int. Arch. Allergy Immunol., 138, 169-179.
Organisms: Mus musculus
Source tissue: dendritic cell; lung (cigarette smoke increases the expression of MMP-12 in lungs of mice); macrophage
Names used: MMP-12

Manoury, B.; Nenan, S.; Guenon, I.; Boichot, E.; Planquois, J.; Bertrand, C.P.; Lagente, V. Macrophage metalloelastase (MMP-12) deficiency does not alter bleomycin-induced pulmonary fibrosis in mice (2006), J. Inflamm., 3, 2.
Organisms: Mus musculus
Natural substrates and products: MMP-12 does not appear to be involved in the fibrogenic pathway of bleomycin-induced lung injury. MMP-12 deficiency does not influence the bleomycin-induced raise of neither TGF-beta-1 nor TIMP-1 in lung, which are described as important pro-fibrogenic effectors
Names used: MMP-12

Fan, J.; Wang, X.; Wu, L.; Matsumoto, S.I.; Liang, J.; Koike, T.; Ichikawa, T.; Sun, H.; Shikama, H.; Sasaguri, Y.; Watanabe, T. Macrophage-specific overexpression of human matrix metalloproteinase-12 in transgenic rabbits (2004), Transgenic Res., 13, 261-269.
Organisms: Homo sapiens
Protein: recombinant
Substrates and products: beta-casein + H2O -> ?
Cloning: generation of transgenic rabbits that express human (h)MMP-12 gene under the control of a macrophage-specific promoter, the human scavenger receptor promoter. This transgenic rabbit model with increased expression of hMMP-12 may become a useful model for further mechanistic studies of MMP-12 in in inflammatory diseases and cancer invasion, it is also an ideal model for testing the in vivo action of MMP-12 inhibitors
Names used: hMMP-12; Matrix metalloproteinase-12

Pender, S.L.; Li, C.K.; Sabatino, A.D.; MacDonald, T.T.; Buckley, M.G. Role of macrophage metalloelastase in gut inflammation (2006), Ann. N. Y. Acad. Sci., 1072, 386-388.
Organisms: Mus musculus
Natural substrates and products: casein + H2O -> ? (degradation); Elastin + H2O -> ? (degradation); Fibronectin + H2O -> ? (degradation); Laminin + H2O -> ? (degradation); the enzyme is important for allowing macrophage migration through extracellular matrix, and probably plays an important role in the causation of inflammatory bowel disease, IBD, MMP-12 expression is increased in ulcerative colitis and in Crohns disease; type-IV collagen + H2O -> ? (degradation)
Substrates and products: no activity with interstitial collagens or gelatin
Activators (+): MMP-12 expression is 11.9 and 7.3fold, respectively, induced by PWM- and alphaCD3+IL12, MMP-12 expression is increased 7.3fold in ulcerative colitis and 3.6fold in Crohns disease
Localisation: extracellular (secretion from macrophages)
Source tissue: macrophage; macrophage (specific for)
Post-translational modification: proteolytic modification (MMP-12 is synthesized as 54-kDa proenzyme that is processed into a 45-kDa and then a 22-kDa active form)
Variants: MMP-12 knockout mice, no mucosal damage when trinitrobenzene sulfonic acid is administered to the colons compared to severe colitis in wild type mice; administration of trinitrobenzene sulphonic acid to the colons of MMP-12 knockout mice for 7 days does not lead to mucosal damage in contrast to wild-type mice which show severe colitis, overview
Subunits: x * 54000, inactive proenzyme, x * 45000, intermediate enzyme, x * 22000, mature active enzyme; MMP-12 is synthesized as 54-kDa proenzyme that is processed into a 45-kDa and then a 22-kDa active form
Molecular weight: 22000 Da (x * 54000, inactive proenzyme, x * 45000, intermediate enzyme, x * 22000, mature active enzyme); 45000 Da (x * 54000, inactive proenzyme, x * 45000, intermediate enzyme, x * 22000, mature active enzyme); 54000 Da (x * 54000, inactive proenzyme, x * 45000, intermediate enzyme, x * 22000, mature active enzyme)
Application: medicine (role in idiophathic diseases, may be even more important in the causation of inflammatory bowel disease than MMP-3, markedly upregulated in a T-cell-mediated model in inflammatory bowel disease, local immune response can increase MMP-12 expression in resident lamina propria macrophages)
Names used: macrophage metalloelastase; MMP-12

Churg, A.; Wang, X.; Wang, R.D.; Meixner, S.C.; Pryzdial, E.L.; Wright, J.L. Alpha1-antitrypsin suppresses TNF-alpha and MMP-12 production by cigarette smoke-stimulated macrophages (2007), Am. J. Respir. Cell Mol. Biol., 37, 144-151.
Organisms: Mus musculus, Mus musculus C57BL/6
Protein: C57BL/6 mice [Mus musculus, Mus musculus C57BL/6]
Natural substrates and products: protease-activated receptor 1, PAR-1, controls MMP-12 release [Mus musculus, Mus musculus C57BL/6]
Substrates and products: casein + H2O -> ? [Mus musculus, Mus musculus C57BL/6]
Inhibitors (-): alpha1-antitrypsin, hirudin, aprotinin, and pertussis toxin, the G-protein coupled receptor inhibitor, suppress TNF-alpha and MMP-12 production by cigarette smoke-stimulated macrophage, while the PAR-1 agonist TRAP increases the release of MMP-12 and TNF-alpha, overview, TNF-alpha release in alveolar macrophages is related to MMP-12 secretion, alpha1-antitrypsin does not inhibit the activation of the MMP-12 proenzyme [Mus musculus]
Localisation: extracellular (secretion from macrophages) [Mus musculus]
Source tissue: macrophage (alveolar) [Mus musculus]
Post-translational modification: proteolytic modification (the inactive MMP-12 protenzyme needs to be activated by cleavage to the mature form) [Mus musculus]
Subunits: x * 54000, inactive MMP-12 protenzyme, SDS-PAGE [Mus musculus]
Molecular weight: 54000 Da (x * 54000, inactive MMP-12 protenzyme, SDS-PAGE) [Mus musculus]
pH optimum: 7.5 (assay at) [Mus musculus]
Temperature optimum: 37 °C (assay at) [Mus musculus]
Names used: MMP-12 [Mus musculus]

Chiba, Y.; Yu, Y.; Sakai, H.; Misawa, M. Increase in the expression of matrix metalloproteinase-12 in the airways of rats with allergic bronchial asthma (2007), Biol. Pharm. Bull., 30, 318-323.
Organisms: Rattus norvegicus
Protein: male Wistar rats
Natural substrates and products: the enzyme is involved in the development of chronic obstructive pulmonary disease and airway inflammation and is associated with allergic bronchial asthma, phenotype, overview
Substrates and products: alpha-casein + H2O -> ?
Activators (+): MMP-12 is upregulated after the induction of asthmatic reaction
Specific activity: quantitative enzyme expression analysis by RT-PCR, overview
Source tissue: epithelium (airway epithelia); macrophage (alveolar macrophages); immunohistochemical expression analysis
Subunits: x * 54000, inactive proenzyme, x * 45000, intermediate enzyme
Molecular weight: 45000 Da (x * 54000, inactive proenzyme, x * 45000, intermediate enzyme); 54000 Da (x * 54000, inactive proenzyme, x * 45000, intermediate enzyme)
pH optimum: 8.5 (assay at)
Temperature optimum: 37 °C (assay at)
Application: pharmacology (MMP-12 might be a target for the therapy against allergic bronchial asthma)
Names used: Matrix metalloproteinase-12; MMP-12

Mannino, C.; Nievo, M.; Machetti, F.; Papakyriakou, A.; Calderone, V.; Fragai, M.; Guarna, A. Synthesis of bicyclic molecular scaffolds (BTAa): an investigation towards new selective MMP-12 inhibitors (2006), Bioorg. Med. Chem., 14, 7392-7403.
Organisms: Homo sapiens
Substrates and products: Mca-Pro-Leu-Gly-Leu-Dpa-Ala-Arg-NH2 + H2O -> ?
Metals and ions: Ca2+; Zn2+ (zinc metalloprotease)
Inhibitors (-): (1S,5S,7R)-3-aza-6,8-dioxa-bicyclo[3.2.1]octane-3,7-dicarboxylic acid 7-[(biphenyl-4-ylmethyl)-amide] 3-hydroxyamide; (1S,5S,7R)-3-biphenyl-4-ylmethyl-2-oxo-3-aza-6,8-dioxa-bicyclo[3.2.1]octane-7-carboxylic acid; (1S,5S,7R)-3-biphenyl-4-ylmethyl-2-oxo-3-aza-6,8-dioxa-bicyclo[3.2.1]octane-7-carboxylic acid hydroxyamide; (1S,5S,7R)-3-biphenyl-4-ylmethyl-3-aza-6,8-dioxabicyclo[3.2.1]octane-7-carboxylic acid; (1S,5S,7R)-3-biphenyl-4-ylmethyl-3-aza-6,8-dioxabicyclo[3.2.1]octane-7-carboxylic acid hydroxyamide; inhibitor design and synthesis based on a 3-aza-6,8-dioxa-bicyclo[3.2.1]octane scaffold, library construction and screening, determination of affinity for the catalytic domain of MMP-12 by NMR, overview; N-isobutyl-N-[4-methoxyphenylsulfonyl] glycyl hydroxamic acid
IC50: 0.954 mM for (1S,5S,7R)-3-biphenyl-4-ylmethyl-2-oxo-3-aza-6,8-dioxa-bicyclo[3.2.1]octane-7-carboxylic acid (pH 7.0, 25°C, recombinant enzyme); 149 mM for (1S,5S,7R)-3-aza-6,8-dioxa-bicyclo[3.2.1]octane-3,7-dicarboxylic acid 7-[(biphenyl-4-ylmethyl)-amide] 3-hydroxyamide (pH 7.0, 25°C, recombinant enzyme); 399 mM for (1S,5S,7R)-3-biphenyl-4-ylmethyl-3-aza-6,8-dioxabicyclo[3.2.1]octane-7-carboxylic acid hydroxyamide (pH 7.0, 25°C, recombinant enzyme); 425 mM for (1S,5S,7R)-3-biphenyl-4-ylmethyl-2-oxo-3-aza-6,8-dioxa-bicyclo[3.2.1]octane-7-carboxylic acid hydroxyamide (pH 7.0, 25°C, recombinant enzyme); 835 mM for (1S,5S,7R)-3-biphenyl-4-ylmethyl-3-aza-6,8-dioxabicyclo[3.2.1]octane-7-carboxylic acid (pH 7.0, 25°C, recombinant enzyme)
pH optimum: 7 (assay at)
Temperature optimum: 25 °C (assay at)
Crystal structure: purified MMP-12 bound to hydroxamic acid, hanging drop vapour diffusion method, 20°C, from protein solution containing 10 mg/ml protein in 0.1 M Tris-HCl, pH 8.0, 30% PEG 6000, 200 mM hydroxamic acid, and 1.0 M LiCl, a few days, X-ray diffraction structure determination and analysis at 1.3 A resolution
Cloning: expression of a cDNA encoding the fragment Gly106-Gly263 of the enzyme F171D mutant in Escherichia coli strain BL21
Purification: recombinant F171D mutant fragment Gly106-Gly263 from Escherichia coli strain BL21 by gel filtration and anion exchange chromatography
Renaturation: recombinant fragment of mutant F171D from Escherichia coli inclusion bodies by solubilization in 20 mM Tris-HCl and 8 M urea at pH 8.0, refolding by multi-step dialysis, overview
Names used: Human macrophage metalloelastase; macrophage metalloelastase; MMP-12

Shi, H.; Xu, J.M.; Hu, N.Z.; Wang, X.L.; Mei, Q.; Song, Y.L. Transfection of mouse macrophage metalloelastase gene into murine CT-26 colon cancer cells suppresses orthotopic tumor growth, angiogenesis and vascular endothelial growth factor expression (2006), Cancer Lett., 233, 139-150.
Organisms: Mus musculus
Natural substrates and products: Gelatin + H2O -> ?
Source tissue: macrophage
Subunits: x * 22000, mature recombinant enzyme without domain I, SDS-PAGE
Molecular weight: 22000 Da (x * 22000, mature recombinant enzyme without domain I, SDS-PAGE)
pH optimum: 8 (assay at)
Temperature optimum: 37 °C (assay at)
Cloning: stable expression of MME domains 1 and 2 in enzyme-deficient murine CT-26 colon cancer cells suppresses orthotopic tumor growth, angiogenesis and vascular endothelial growth factor expression, expression analysis and orthotopic animal tumor model study, overview
Names used: MME; the enzyme is a member of the MMP family; mouse macrophage metalloelastase

Nenan, S.; Lagente, V.; Planquois, J.M.; Hitier, S.; Berna, P.; Bertrand, C.P.; Boichot, E. Metalloelastase (MMP-12) induced inflammatory response in mice airways: effects of dexamethasone, rolipram and marimastat (2007), Eur. J. Pharmacol., 559, 75-81.
Organisms: Homo sapiens
Natural substrates and products: the enzyme induces inflammation in murine airways after direct instillation eliciting the inflammatory response by neutrophil influx, cytokine release, and gelatinase activation, and delayed response by macrophage recruitment, overview
Inhibitors (-): dexamethasone (in vivo inhibition of the human enzyme in mice leading to inhibited cytokine release and neutrophil influx, overview); marimastat (in vivo inhibition of the human enzyme in mice leading to inhibited macrophage recruitment, neutrophil influx, and cytokine release, overview); rolipram (in vivo inhibition of the human enzyme in mice leading to inhibited neutrophil influx, overview)
Application: analysis (the enzyme can be utilized for pharmacological evaluation of anti-inflammatory mechanisms of action)
Names used: Metalloelastase; MMP-12

Nenan, S.; Boichot, E.; Planquois, J.M.; Berna, P.; Hitier, S.; Benard, T.; Lagente, V.; Bertrand, C.P. Effects of depletion of neutrophils or macrophages on the inflammatory response induced by metalloelastase (MMP-12) in mice airways (2008), Eur. J. Pharmacol., 579, 374-381.
Organisms: Homo sapiens
Natural substrates and products: the enzyme induces inflammation in murine airways after direct instillation eliciting the inflammatory response by neutrophil influx, cytokine release, and gelatinase activation, and delayed response by macrophage recruitment, resident alveolar macrophages and recruited neutrophils do not play a role in the delayed macrophage recruitment induced by MMP-12, overview
Names used: Metalloelastase; MMP-12

Devel, L.; Rogakos, V.; David, A.; Makaritis, A.; Beau, F.; Cuniasse, P.; Yiotakis, A.; Dive, V. Development of selective inhibitors and substrate of matrix metalloproteinase-12 (2006), J. Biol. Chem., 281, 11152-11160.
Organisms: Homo sapiens
Substrates and products: Mca-Pro-Leu-Gly-Leu-Dpa-Ala-Arg-NH2 + H2O -> Mca-Pro-Leu-Gly + Leu-Dpa-Ala-Arg-NH2; Mca-Pro-Leu-Gly-Leu-Glu-Glu-Ala-Dpa-NH2 + H2O -> Mca-Pro-Leu-Gly + Leu-Glu-Glu-Ala-Dpa-NH2 (selective cleavage, the Glu-Glu motif interacts with the S'2 and S'3 subsites of MMP-12)
Metals and ions: Ca2+; Zn2+
Inhibitors (-): role of the P'3 position in inhibitor selectivity, overview, interaction of compound 1 with the catalytic domain of MMP12, molecular modeling, overview; N-(3-[(4-bromophenyl)(hydroxy)phosphoryl]-2-[3-[4-(dimethylamino)phenyl]isoxazol-5-yl]propanoyl)-L-alpha-glutamyl-L-alpha-glutamine; N-[3-[(4-bromophenyl)(hydroxy)phosphoryl]-2-[3-(3'-chlorobiphenyl-4-yl)isoxazol-5-yl]propanoyl]-L-alpha-glutamyl-L-alpha-glutamine
Ki: 0.00000019 mM for N-[3-[(4-bromophenyl)(hydroxy)phosphoryl]-2-[3-(3'-chlorobiphenyl-4-yl)isoxazol-5-yl]propanoyl]-L-alpha-glutamyl-L-alpha-glutamine; 0.0000044 mM for N-(3-[(4-bromophenyl)(hydroxy)phosphoryl]-2-[3-[4-(dimethylamino)phenyl]isoxazol-5-yl]propanoyl)-L-alpha-glutamyl-L-alpha-glutamine
Source tissue: commercial preparation
pH optimum: 6.8 (assay at)
Temperature optimum: 25 °C (assay at)
Names used: Matrix metalloproteinase-12; MMP-12

Bhaskaran, R.; Palmier, M.O.; Bagegni, N.A.; Liang, X.; Van Doren, S.R. Solution structure of inhibitor-free human metalloelastase (MMP-12) indicates an internal conformational adjustment (2007), J. Mol. Biol., 374, 1333-1344.
Organisms: Homo sapiens
Natural substrates and products: MMP-12 exacerbates atherosclerosis, emphysema, aortic aneurysm, rheumatoid arthritis, and inflammatory bowel disease
Substrates and products: active site structure, surfaces and internal pocket between helix B and beta-strand IV in the active-site cleft, overview
Inhibitors (-): CGS-27023A (a hydroxamate inhibitor)
Source tissue: macrophage (MMP-12 is secreted by macrophages at sites of inflammation)
Variants: E219A (site-directed mutagenesis, inactive mutant, autolysis of the mutant is prevented)
Subunits: NMR structure determination and analysis of unprocessed enzyme mutant E219A in absence of inhibitor, comparison to the enzyme crystal structure, PDB code 1JK3, active site structure, overview
Names used: human metalloelastase; Macrophage elastase; macrophage metalloelastase; Matrix metalloproteinase-12; MMP-12

Taddese, S.; Weiss, A.S.; Neubert, R.H.; Schmelzer, C.E. Mapping of macrophage elastase cleavage sites in insoluble human skin elastin (2008), Matrix Biol., 27, 420-428.
Organisms: Homo sapiens
Natural substrates and products: Elastin + H2O -> ? (MMP-12 is active against multiple extracellular protein substrates such as elastin, its effect on elastin is central to emphysema in the lung and photoaging of skin, its expression in the skin increases on photodamaged skin and upon aging)
Substrates and products: Elastin + H2O -> ? (cleavage site determination and peptide mapping by mass spectrometry, based on the human tropoelastin isoform 9 sequence, SwissProt accession number P15502-9, preference of amino acids Ala and Gly at subsites, overview)
Metals and ions: Ca2+
Source tissue: commercial preparation (the catalytic domain of human recombinant MMP-12 expressed in Escherichia coli); lung; skin
pH optimum: 7.5 (assay at)
Temperature optimum: 37 °C (assay at)
Application: drug development (the enzyme is a target in treatment of degradative disease processes in the skin)
Names used: Macrophage elastase; MMP-12; MMP-12 is a member of the family of matrix metalloproteinases, MMPs

Zheng, X.; Ou, L.; Tong, X.; Zhu, J.; Wu, H. Over-expression and refolding of isotopically labeled recombinant catalytic domain of human macrophage elastase (MMP-12) for NMR studies (2007), Protein Expr. Purif., 56, 160-166.
Organisms: Homo sapiens
Natural substrates and products: the enzyme plays an important role in inflammatory processes and is involved in a number of physiological or pathological situations, such as conversion of plasminogen into angiostatin, allergic airway inflammation, vascular remodeling or alteration, as well as emphysema
Substrates and products: Mca-Pro-Leu-Gly-Leu-Dpa-Ala-Arg-NH2 + H2O -> Mca-Pro-Leu-Gly + Leu-Dpa-Ala-Arg-NH2
Metals and ions: Ca2+
Subunits: NMR and mass spectrometry structure determination and anaylsis of the MMP-12 catalytic domain using the refolded recombinantly expressed protein, overview
pH optimum: 7.4 (assay at)
Temperature optimum: 25 °C (assay at)
Cloning: overexpression of the MMP-12 catalytic domain, residues Phe100-Gly263, in Escherichia coli strain BL21(DE3) inclusion bodies
Purification: refolded recombinant MMP-12 catalytic domain from Escherichia coli strain BL21(DE3) inclusion bodies by anion exchange chromatography
Renaturation: recombinant MMP-12 catalytic domain from Escherichia coli strain BL21(DE3) inclusion bodies with refolding buffer, which contains 6 M urea, 20 mM Tris-HCl, 5 mM CaCl2, and 100 mM NaCl, pH 7.5, followed by a two-step dialysis against refolding buffer containing 0.1 mM ZnCl2, overview
Application: drug development (the enzyme is a target for drug development)
Names used: human macrophage elastase; MMP-12

Uchio, K.; Sawada, K.; Manabe, N. Expression of macrophage metalloelastase (MMP-12) in podocytes of hereditary nephrotic mice (ICGN strain) (2009), J. Vet. Med. Sci., 71, 305-312.
Organisms: Mus musculus
Protein: ICGN strain as a model for renal fibrosis
Source tissue: kidney (only in glomerulonephritic ICGN strain, not in non-glomerulonephritic mouse (immunohistochemistry)); podocyte (ICGN strain, small amounts during early pogression of renal disease, increasing amounts with progressing renal disease (immunohistochemistry))
Molecular weight: 59000 Da (SDS-PAGE)
Cloning: MMP-12 mRNA and protein level increased with the progression of renal disease in glomerulonephritic ICGN mouse compared to non-glomerulonephritic mouse
Names used: macrophage metalloelastase; MMP-12